Pathway figure: Schematic overview of the molecular network involved in VSV oncoselectivity
Paper: VSV based virotherapy in ovarian cancer: the past, the present and …future?. Beata Urszula Orzechowska, et al. J Cancer. 2017;8(12):2369-2383. PMC5560156, Figure 1
Possible Homo sapiens genes, matched automatically to the figure's text: LDLR, PTEN, TBK1, IRF3, MTOR

Caption: A schematic overview of the molecular network involved in VSV oncoselectivity. Binding of growth factors to the receptor tyrosine kinase (RTK) activates the receptor complex, which in turn recruits and activates PI3K. Activated PI3K converts PIP2 to PIP3, which subsequently mediates the phosphorylation of AKT. Tumor suppressor PTEN negatively regulates the pathway by removing the 3-phosphate from PIP3, converting it back to PIP2. PTEN is crucial for the activation of IRF3, its import into the nucleus and production of IFN-β. Loss of PTEN leads to over-activation of AKT and subsequently mTOR, which is associated with uncontrolled cell growth, proliferation, and survival. PTEN loss leads also to the development of cancer stem cells (CSCs) and an impaired cellular responses to viral infection. Up-regulation of LDLR in ovarian carcinomas enables VSV to enter cells with altered PTEN function through LDLR. Abbreviations: PI3K, phosphatidylinositol 3-kinase; PIP2, phosphatidylinositol (4,5)-bisphosphate); PIP3, phosphatidylinositol (3,4,5)-trisphosphate); AKT, serine/threonine kinase; IRF3, interferon regulatory factor-3; mTOR, mammalian target of rapamycin; LDLR, low-density lipoprotein receptor. See text for further details.
